MNXR143135: Glucosyltransferase I LPS R1 core synthesis

Reaction: UDP (MNXM1102128) + R1 glucosyl glucosyl inner core oligosaccharide lipid A with laurate (MNXM149178) = UDP-alpha-D-glucose (MNXM1364019) + R1 glucosyl inner core oligosaccharide lipid A with laurate (MNXM149180)
Not balanced or not checked.
Compounds:
- UDP (MNXM1102128; chebi:58223), C9H11N2O12P2, charge -3, SMILES O=C1C=CN([C@@H]2O[C@H](COP(=O)([O-])OP(=O)([O-])[O-])[C@@H](O)[C@H]2O)C(=O)N1
- R1 glucosyl glucosyl inner core oligosaccharide lipid A with laurate (MNXM149178; biggM:ggicolipaBR1)
- UDP-alpha-D-glucose (MNXM1364019; chebi:58885), C15H22N2O17P2, charge -2, SMILES O=C1C=CN([C@@H]2O[C@H](COP(=O)([O-])OP(=O)([O-])O[C@H]3O[C@H](CO)[C@@H](O)[C@H](O)[C@H]3O)[C@@H](O)[C@H]2O)C(=O)N1
- R1 glucosyl inner core oligosaccharide lipid A with laurate (MNXM149180; biggM:gicolipaBR1)

The same reaction in each source database:
- BiGG GLCR1TRB1 (Glucosyltransferase I LPS R1 core synthesis): H+ + UDP C9H11N2O12P2 + R1 glucosyl glucosyl inner core oligosaccharide lipid A with laurate C141H226N2O73P4 = UDPglucose + R1 glucosyl inner core oligosaccharide lipid A with laurate C135H216N2O68P4
